Organism: Pichia angusta (Yeast) (Hansenula polymorpha)

Sub-pathway: UMP from orotate
Step 2 of 2: Orotidine 5'-phosphate decarboxylase, gene URA3, UniProt Q06375, EC 4.1.1.23
  orotidine 5'-phosphate + H(+) = UMP + CO2 [RHEA:11596]

Pathway: UMP biosynthesis via de novo pathway (pyrimidine metabolism) in Pichia angusta (Yeast) (Hansenula polymorpha).
